NrdR - Enterobacteriales
Enterobacteriales, RegPrecise 3

Biological process: Ribonucleotide reductases
Effector: Deoxyribonucleotides
Regulator family: NrdR
Regulator type: Transcription factor
Regulation mode: repressor
Genomes: Salmonella typhimurium LT2 (9 genes); Yersinia pestis KIM (5 genes); Erwinia carotovora subsp. atroseptica SCRI1043 (9 genes); Photorhabdus luminescens subsp. laumondii TTO1 (9 genes); Klebsiella pneumoniae subsp. pneumoniae MGH 78578 (8 genes); Citrobacter koseri ATCC BAA-895 (9 genes); Serratia proteamaculans 568 (9 genes); Enterobacter sp. 638 (9 genes); Edwardsiella tarda EIB202 (5 genes); Escherichia coli str. K-12 substr. MG1655 (9 genes); Proteus mirabilis HI4320 (9 genes); Erwinia amylovora ATCC 49946 (8 genes)
Most common sites: ACTCACCATATAGCGT, CAACTACATCTAGTAT, ACCCAATATGTTGTAT, TCACTACATATAGAAC, CCCCTATATATAGTAT, TTCCCATATCTTGTGT

Regulated gene orthologs, most conserved first:
- nrdA (Ribonucleotide reductase of class Ia (aerobic), alpha subunit (EC 1.17.4.1)): 12 of 12 genomes (STM2277, y2974, ECA1199, plu3052, KPN_02642, CKO_00541, Spro_3271, Ent638_2801, ETAE_2338, b2234, PMI1734, EAM_2266)
- nrdB (Ribonucleotide reductase of class Ia (aerobic), beta subunit (EC 1.17.4.1)): 12 of 12 genomes (STM2278, y2975, ECA1198, plu3053, KPN_02643, CKO_00540, Spro_3272, Ent638_2802, ETAE_2339, b2235, PMI1735, EAM_2267)
- yfaE (ferredoxin): 12 of 12 genomes (STM2279, y2976, ECA1197, plu3054, KPN_02644, CKO_00539, Spro_3273, Ent638_2803, ETAE_2340, b2236, PMI1736, EAM_2268)
- nrdD (Ribonucleotide reductase of class III (anaerobic), large subunit (EC 1.17.4.2)): 12 of 12 genomes (STM4452, y0733, ECA0375, plu4499, KPN_04646, CKO_03580, Spro_0525, Ent638_0437, ETAE_0423, b4238, PMI3451, EAM_3059)
- nrdH (Glutaredoxin-like protein NrdH, required for reduction of Ribonucleotide reductase class Ib): 11 of 12 genomes (STM2805, y1225, ECA3335, plu1287, KPN_03004, CKO_04022, Spro_3721, Ent638_3153, b2673, PMI0416, EAM_2594)
- nrdI (Ribonucleotide reductase stimulatory protein NrdI): 10 of 12 genomes (STM2806, ECA3336, plu1286, KPN_03005, CKO_04023, Spro_3722, Ent638_3154, b2674, PMI0415, EAM_2595)
- nrdE (Ribonucleotide reductase of class Ib (aerobic), alpha subunit (EC 1.17.4.1)): 10 of 12 genomes (STM2807, ECA3337, plu1285, KPN_03006, CKO_04024, Spro_3723, Ent638_3155, b2675, PMI0414, EAM_2596)
- nrdF (Ribonucleotide reductase of class Ib (aerobic), beta subunit (EC 1.17.4.1)): 10 of 12 genomes (STM2808, ECA3338, plu1284, KPN_03007, CKO_04025, Spro_3724, Ent638_3156, b2676, PMI0413, EAM_2597)
- nrdG (Ribonucleotide reductase of class III (anaerobic), activating protein (EC 1.97.1.4)): 9 of 12 genomes (STM4451, ECA0374, plu4500, CKO_03582, Spro_0524, Ent638_0436, ETAE_0422, b4237, PMI3450)
